MNXR144757: Generic lipid content reaction

Reaction: 5.78e-05 Phosphatidylglycerol ditetradecanoyl (MNXM145672) + 6.06e-05 phosphatidylethanolamine ditetradecanoyl (MNXM162700) + 5.57e-05 1,2-dihexadecanoyl-sn-glycero-3-phosphoethanolamine (MNXM32178) + 5.14e-05 Dianteisoheptadecanoylphosphatidylglycerol (MNXM5124) + 5.55e-05 Dianteisopentadecanoylphosphatidylglycerol (MNXM5125) + 5.14e-05 Diisoheptadecanoylphosphatidylglycerol (MNXM5129) + 5.33e-05 Diisohexadecanoylphosphatidylglycerol (MNXM5130) + 5.55e-05 Diisopentadecanoylphosphatidylglycerol (MNXM5131) + 5.78e-05 Diisotetradecanoylphosphatidylglycerol (MNXM5132) + 2.74e-05 Anteisoheptadecanoylcardiolipin (B. subtilis) (MNXM6175) + 2.97e-05 Anteisopentadecanoylcardiolipin (B. subtilis) (MNXM6176) + 2.74e-05 Isoheptadecanoylcardiolipin (B. subtilis) (MNXM6297) + 2.85e-05 Isohexadecanoylcardiolipin (B. subtilis) (MNXM6298) + 2.97e-05 Isopentadecanoylcardiolipin (B. subtilis) (MNXM6301) + 3.11e-05 Myristoylcardiolipin (B. subtilis) (MNXM6335) + 2.85e-05 Palmitoylcardiolipin (B. subtilis) (MNXM6370) + 2.63e-05 Stearoylcardiolipin (B. subtilis) (MNXM6440) + 5.35e-05 Dianteisoheptadecanoylphosphatidylethanolamine (MNXM7294) + 5.8e-05 Dianteisopentadecanoylphosphatidylethanolamine (MNXM7295) + 5.35e-05 Diisoheptadecanoylphosphatidylethanolamine (MNXM7305) + 5.57e-05 Diisohexadecanoylphosphatidylethanolamine (MNXM7306) + 5.8e-05 Diisopentadecanoylphosphatidylethanolamine (MNXM7307) + 6.06e-05 Diisotetradecanoylphosphatidylethanolamine (MNXM7308) + 5.15e-05 phosphatidylethanolamine dioctadecanoyl (MNXM733923) + 5.33e-05 Phosphatidylglycerol dihexadecanoyl (MNXM734043) + 4.95e-05 Phosphatidylglycerol dioctadecanoyl (MNXM737494) = Generic lipid content (MNXM18037)
Not balanced or not checked.
Compounds:
- Phosphatidylglycerol ditetradecanoyl (MNXM145672; seedM:cpd15536)
- phosphatidylethanolamine ditetradecanoyl (MNXM162700; seedM:cpd15529)
- 1,2-dihexadecanoyl-sn-glycero-3-phosphoethanolamine (MNXM32178; chebi:73005), C37H74NO8P, charge 0, SMILES CCCCCCCCCCCCCCCC(=O)OC[C@H](COP(=O)([O-])OCC[NH3+])OC(=O)CCCCCCCCCCCCCCC
- Dianteisoheptadecanoylphosphatidylglycerol (MNXM5124; seedM:cpd15723)
- Dianteisopentadecanoylphosphatidylglycerol (MNXM5125; seedM:cpd15726)
- Diisoheptadecanoylphosphatidylglycerol (MNXM5129; seedM:cpd15722)
- Diisohexadecanoylphosphatidylglycerol (MNXM5130; seedM:cpd15727)
- Diisopentadecanoylphosphatidylglycerol (MNXM5131; seedM:cpd15725)
- Diisotetradecanoylphosphatidylglycerol (MNXM5132; seedM:cpd15724)
- Anteisoheptadecanoylcardiolipin (B. subtilis) (MNXM6175; seedM:cpd15795)
- Anteisopentadecanoylcardiolipin (B. subtilis) (MNXM6176; seedM:cpd15798)
- Isoheptadecanoylcardiolipin (B. subtilis) (MNXM6297; seedM:cpd15794)
- Isohexadecanoylcardiolipin (B. subtilis) (MNXM6298; seedM:cpd15799)
- Isopentadecanoylcardiolipin (B. subtilis) (MNXM6301; seedM:cpd15797)
- Myristoylcardiolipin (B. subtilis) (MNXM6335; seedM:cpd15792)
- Palmitoylcardiolipin (B. subtilis) (MNXM6370; seedM:cpd15791)
- Stearoylcardiolipin (B. subtilis) (MNXM6440; seedM:cpd15793)
- Dianteisoheptadecanoylphosphatidylethanolamine (MNXM7294; seedM:cpd15696)
- Dianteisopentadecanoylphosphatidylethanolamine (MNXM7295; seedM:cpd15699)
- Diisoheptadecanoylphosphatidylethanolamine (MNXM7305; seedM:cpd15695)
- Diisohexadecanoylphosphatidylethanolamine (MNXM7306; seedM:cpd15700)
- Diisopentadecanoylphosphatidylethanolamine (MNXM7307; seedM:cpd15698)
- Diisotetradecanoylphosphatidylethanolamine (MNXM7308; seedM:cpd15697)
- phosphatidylethanolamine dioctadecanoyl (MNXM733923; seedM:cpd15533)
- Phosphatidylglycerol dihexadecanoyl (MNXM734043; seedM:cpd15538)
- Phosphatidylglycerol dioctadecanoyl (MNXM737494; seedM:cpd15540)
- Generic lipid content (MNXM18037; seedM:cpd16488)

The same reaction in each source database:
- ModelSEED rxn11921 (Generic lipid content reaction): 6.06e-05 phosphatidylethanolamine ditetradecanoyl + 5.57e-05 phosphatidylethanolamine dihexadecanoyl + 5.15e-05 phosphatidylethanolamine dioctadecanoyl + 5.78e-05 Phosphatidylglycerol ditetradecanoyl + 5.33e-05 Phosphatidylglycerol dihexadecanoyl + 4.95e-05 Phosphatidylglycerol dioctadecanoyl + 5.35e-05 Diisoheptadecanoylphosphatidylethanolamine + 5.35e-05 Dianteisoheptadecanoylphosphatidylethanolamine + 6.06e-05 Diisotetradecanoylphosphatidylethanolamine + 5.8e-05 Diisopentadecanoylphosphatidylethanolamine + 5.8e-05 Dianteisopentadecanoylphosphatidylethanolamine + 5.57e-05 Diisohexadecanoylphosphatidylethanolamine + 5.14e-05 Diisoheptadecanoylphosphatidylglycerol + 5.14e-05 Dianteisoheptadecanoylphosphatidylglycerol + 5.78e-05 Diisotetradecanoylphosphatidylglycerol + 5.55e-05 Diisopentadecanoylphosphatidylglycerol + 5.55e-05 Dianteisopentadecanoylphosphatidylglycerol + 5.33e-05 Diisohexadecanoylphosphatidylglycerol + 2.85e-05 Palmitoylcardiolipin (B. subtilis) + 3.11e-05 Myristoylcardiolipin (B. subtilis) + 2.63e-05 Stearoylcardiolipin (B. subtilis) + 2.74e-05 Isoheptadecanoylcardiolipin (B. subtilis) + 2.74e-05 Anteisoheptadecanoylcardiolipin (B. subtilis) + 2.97e-05 Isopentadecanoylcardiolipin (B. subtilis) + 2.97e-05 Anteisopentadecanoylcardiolipin (B. subtilis) + 2.85e-05 Isohexadecanoylcardiolipin (B. subtilis) = Generic lipid content
